Relations of Homo sapiens OR13G1 in Comparative Toxicogenomics Database, through Pathway Commons
Pathway Commons computed the links between genes from records about chemicals. Many just mean that two genes share a chemical or a treatment in the cited papers.

OR13G1 is affected by CGP 52608 [PMID 28238834].
OR13G1 is in a complex with RORA.